A KEGG ortholog group

## Pathways
* Two-component system (map02020)

## Functional classification
* Enzymes > 2. Transferases > 2.7  Transferring phosphorus-containing groups > 2.7.7  Nucleotidyltransferases > 2.7.7.59  this ortholog

This ortholog is [protein-PII] uridylyltransferase.
KEGG ortholog K00990
Symbol: glnD
EC: 2.7.7.59

## Genes in model organisms
* Escherichia coli K-12 MG1655: glnD
* Mycobacterium tuberculosis H37Rv: glnD
* Pseudomonas aeruginosa PAO1: glnD

## Cross-references
* COG: COG2844
* GO: 0008773

## References
* van Heeswijk WC et al. The genes of the glutamine synthetase adenylylation cascade are not regulated by nitrogen in Escherichia coli. Mol Microbiol 9:443-57 (1993) PMID:8412694
